Caption: KEGG pathway annotation. (A) Leaf-CK_vs_Leaf-Treat-14d. (B) Root-CK_vs_Root-Treat-14d. CK: control group under normal growth; Treat: drought-treated group after 14 DAD. Orange indicates metabolites significantly upregulated in the treated group, green denotes metabolites detected without significant changes, and blue represents metabolites significantly downregulated
Paper: Lignin Biosynthesis Driven by CAD Genes Underpins Drought Tolerance in Sugarcane: Genomic Insights for Crop Improvement. Yue Wang, et al. Plants (Basel). 2025 Sep;14(17). PMC12430416, F4
Pathway figure: KEGG pathway annotation
